Pathway figure: CyR61 expression and release by 3-mercaptopyruvate sulfurtransferase in colon cancer cells
Paper: Regulation of CyR61 expression and release by 3-mercaptopyruvate sulfurtransferase in colon cancer cells. Kelly Ascenção, et al. Redox Biol. 2022 Oct;56:102466. PMC9482125, F11
Automatic matches of the figure's words to Homo sapiens gene names (unchecked): SP1, RHOA, ATF1, CCND1, CAV1, SHH
Automatic matches of the figure's words to Mus musculus gene names (unchecked): H2-S, Sp1, Rhoa, Atf1, Ccnd1, Cav1, Shh, Ps

Caption: Modulation of the CyR61 pathway by endogenously produced 3-MST related H2S/polysulfides. Modulation of the CyR61 pathway by endogenously produced H2S/polysulfides: a working hypothesis. A: Endogenous, 3-MST-derived H2S and H2Sn biosynthesis in cancer cells induces Sp1 sulfhydration, S1PR activation and induces the p38MAPK signaling pathway through ATF1 and CREB activation, leading to increased levels of CyR61 mRNA and CyR61 protein. B: The reduction of H2S and H2Sn biosynthesis, achieved by a pharmacological 3-MST inhibitor, suppresses this pathway. The reduction of ATF1 mRNA and protein levels after inhibition of 3-MST inhibition leads to Cyclin D1 downregulation, promoting cell cycle arrest and inducing apoptosis. Although inhibition of H2S and H2Sn biosynthesis suppresses CyR61 mRNA, this effect is not always reflected in a decrease in cell-associated CyR61 protein levels, which show a heterogeneous response (an increase in HCT116 cells and a decrease in HT-29 and LoVo cells). This is likely due to the combination of two effects: (a) after 3-MST inhibition, there is an increase of RhoA proteins in the cells, which can stabilize CyR61 mRNA and protein and (b) 3-MST inhibition produces a blockade of CyR61 secretion, thereby retaining some of this protein in the cell-associated fraction. The latter effect is likely related to the suppression of Snail and Caveolin-1, which have a known role in the stimulation of CyR61 secretion in cancer cells. The decrease of Caveolin-1, CyR61 secretion and Shh, contribute to the decreased HCT116 migration demonstrated in our previous study []. Finally, when CyR61 is retained in the cell, it plays a role as an anti-apoptotic factor.
